# L19_leader regulon

Organism: Oceanobacillus iheyensis HTE831
Source: RegPrecise 3
Regulator type: RNA regulatory element
Size: 1 genes in 1 operons
Method: comparative genomics reconstruction; positions are relative to the first gene's start codon

Regulated operons:
- rplS. Element: CGATGTTCCGCTGTC... at -57 (score 37.8). Genes: rplS (OB1537): LSU ribosomal protein L19p.

Biological process: Ribosome biogenesis
Regulator family: RF00556
Regulog: L19_leader - Bacillales
